Organism: Saccharomyces cerevisiae S288C
Source: YHTP2008, clusters from affinity purification and mass spectrometry

Subunits:
- ARO1
- FMP31
- PFK1
- RSA1

Related known complex: Phosphofructokinase complex

Complex: High-throughput cluster 133